9-methylanthracene
Homo sapiens, Comparative Toxicogenomics Database, MeSH C046962

Interactions in context:
- 9-methylanthracene inhibits the reaction [Metribolone results in increased activity of AR protein] (PMID 18324785)
